MNXR200896: reaction in the MetaNetX namespace

Reaction: malonyl-CoA + rhaponticin = 6-O-malonyl-rhaponticin + CoA
Mass and charge balanced.

The same reaction in each source database:
- Rhea 67352: rhaponticin + malonyl-CoA = 6-O-malonyl-rhaponticin + CoA
